EC 3.2.1.4: cellulase (BRENDA) (part 44 of 49)
Reaction: endohydrolysis of (1->4)-beta-D-glucosidic linkages in cellulose, lichenin and cereal beta-D-glucans

Purification (continued):
- endoglucanase EG51; Chrysosporium lucknowense [Bukhtojarov 2004b]
- endoglucanase EG60; Chrysosporium lucknowense [Bukhtojarov 2004b]
- endoglucanase I; Acetivibrio thermocellus [Ng 1988]
- endoglucanase I and II; Trichoderma reesei [Schuelein 1988]
- endoglucanase I, II, III and IV; Neurospora crassa [Yazdi 1990]
- endoglucanase I, II, III, IV, V and VI; Trichoderma viride [Voragen 1988, Beldman 1985]
- endoglucanase III; Ruminococcus albus [Watanabe 1992]
- EngH and truncated derivative; Clostridium cellulovorans [Arai 2006]
- entire and truncated enzyme form; Ruminiclostridium cellulolyticum [Gaudin 2000]
- enzyme form E1, E2, E3, E4 and E5; Thermobifida fusca [Wilson 1988]
- exo-endo-1,4-beta-glucanase fusion protein; Thermoclostridium stercorarium [Riedel 1998]
- fusion enzyme (EG-M-Xyn) of endoglucanase (cellulase) from Teleogryllus emma and xylanase from Thermomyces lanuginosus; Teleogryllus emma [Chen 2018b]
- fusion protein of glutathione-S-transferase and the catalytic domain of endoglucanase G; Fibrobacter succinogenes [Iyo 1996]
- gel filtration; Orpinomyces sp. PC-2, Cherax destructor, Gecarcoidea natalis, Rhizobium leguminosarum bv. trifolii [Ljungdahl 2008, Allardyce 2008, Robledo 2008]
- gene recombinant N-terminally His-tagged enzyme from Escherichia coli by ultracentrifugation at 100000 x g, nickel affinity chromatography, and ultrafiltration; Cellulomonas fimi [Saxena 2018]
- hybrid cellulase with the Thermomonospora fusca E2 cellulose-binding domain at its C-terminus joined to the Prevotella ruminicola 40500 Da carboxymethylcellulase, expressed in Escherichia coli; Prevotella ruminicola [Maglione 1992]
- isoenzyme T1, T2a, T2b, T3a, T3b; Sporotrichum pulverulentum [Eriksson 1988]
- isoforms cellobiohydrolase I and cellobiohydrolase II; Thermochaetoides thermophila [Ganju 1989]
- isolation and separation of two different types of CMCases, type I and II, by anion exchange chromatography; Streptomyces ruber [El-Sersy 2010]
- multifunctional cellulase activity with endo-beta-1,4-glucanase activity, EC 3.2.1.4, exo-beta-1,4-glucanase activity, EC 3.2.9.11, and endo-beta-1,4-xylanase activity, EC 3.2.1.8; Ampullaria crossean [Wang 2003]
- mutant enzyme DELTA1-90; Brassica napus [Molhoj 2001]
- native enzyme 29.5fold by anion exchange chromatography and gel filtration Salinivibrio sp. NTU-05 [Wang 2009b]
- native enzyme 3.7fold by ammonium sulfate fractionation, dialysis, anion exchange chromatography, and gel filtration, to homogeneity; Aspergillus tubingensis [Prajapati 2018]
- native enzyme 53fold by anion exchange chromatography and gel filtration to homogeneity; Aspergillus oryzae [Begum 2009]
- native enzyme by ammonium sulfate fractionation and gel filtration; Amphobotrys ricini [Silva 2018]
- native enzyme from digestive fluid by gel filtration; Thermobia domestica, Ctenolepisma longicaudatum [Pothula 2019]
- native enzyme from fermentation medium by anion exchange chromatography, ultrafiltration and hydrophobic interaction chromatography followed by cleavage through papain to isolate the catalytic core domain, and gel filtration; Trichoderma harzianum [Colussi 2010]
- native enzyme to homogeneity by ammonium sulfate fractionation and gel filtration; Bacillus sp. SR22 [Dos Santos 2018]
- native extracellular enzyme 12.5fold from culture medium by ammonium sulfate fractionation, gel filtration, and anion exchange chromatography; Marinobacter sp. [Shanmughapriya 2009]
- Ni2+-chelating affinity column, SDS-PAGE; Fervidobacterium nodosum Rt17-B1 [Zheng 2009]
- partial; Phytophthora infestans [Bodenmann 1984]
- partially purified, ConA-Sepharose 4B affinity chromatography; Saccharolobus solfataricus [Maurelli 2008]
- phenyl-Sepharose column, followed by a Q-Sepharose column, assessed by SDS-PAGE; Thermobifida fusca [Li 2008a]
- precipitation, a combination of anion exchange, hydrophobic interaction and gel filtration chromatography, all chromatography is carried out at 4°C; Cherax destructor, Gecarcoidea natalis [Allardyce 2008]
- purified from bovine rumen; Caecomyces sp. CR4 [Matsui 2008]
- purified to near homogeneity, gel filtration; Coptotermes formosanus [Zhang 2009]
- RCE1 and RCE2; Rhizopus arrhizus [Murashima 2002]
- recombinant; Acetivibrio thermocellus [Najmudin 2005]
- recombinant Bgl7A 1.3fold from Pichia pastoris strain GS115 by ion exchange chromatography; Bispora sp. MEY-1 [Luo 2010]
- recombinant endocellulase Cel-5A with a His-tag is purified of the Ni-NTA column; Bacillus subtilis [Ma 2020]
- recombinant enzyme; Thermotoga maritima, uncultured microorganism, Cellulomonas fimi [Rahman 2002, Feng 2007, Saxena 2018]
- recombinant enzyme from Pichia pastoris strain GS115; uncultured bacterium [Zhao 2018]
- recombinant form of Xf818 containing a His6 tag; Xylella fastidiosa [Wulff 2006]
- recombinant His-tagged CcCel6C from Escherichia coli strain BL21(DE3) by nickel affinity chromatography; Coprinopsis cinerea [Liu 2010]
- recombinant His-tagged enzyme from Escherichia coli strain BL21(DE3) by nickel affinity chromatography; uncultured bacterium [Khalili Ghadikolaei 2018]
- recombinant His-tagged enzyme from Escherichia coli strain BL21(DE3) by nickel affinity chromatography and dialysis; Pseudoalteromonas sp. DY3 [Basit 2018]
- recombinant His-tagged enzyme from Escherichia coli strain BL21(DE3) by nickel affinity chromatography, cleavage of the His-tag by TEV protease, again nickel affinity chromatography, and gel filtration; Bacillus licheniformis [de Araujo 2019]
- recombinant His-tagged enzyme from Escherichia coli strain BL21(DE3)pLysS, cleavage of the His-tag by 3C protease; Acetivibrio thermocellus [Urresti 2018]
- recombinant His-tagged enzyme from Escherichia coli strain C43 by nickel affinity chromatography; uncultured archaeon [Suleiman 2019]
- recombinant His-tagged enzyme from Pichia pastoris strain GS115 by nickel affinity chromatography; Fomitopsis palustris, Thermochaetoides thermophila [Cha 2018, Hua 2018, Li 2018b]
- recombinant His-tagged enzyme from Pichia pastoris strain GS115 by nickel affinity chromatography to homogeneity; Aspergillus glaucus [Li 2018a]
- recombinant His-tagged Rucel5B from Escherichia coli strain BL21(DE3) by nickel affinity chromatography; uncultured rumen bacterium [Bao 2011]
- recombinant His6-tagged truncated mutant cellulase CtLic26A-Cel5 from Escherichia coli strain BL21 by metal affinity chromatography; Acetivibrio thermocellus [Ahmed 2009]
- recombinant N-terminally His-tagged enzyme 2535fold from Escherichia coli by nickel affinity chromatography and ultrafiltration; Saccharolobus shibatae [Boyce 2018]
- recombinant protein; Saccharolobus solfataricus, Actinomyces sp. 40, Photobacterium panuliri, Trichoderma atroviride, Paenibacillus sp. M33, Stachybotrys chartarum, Ampullaria crossean [Klose 2012, Kim 2016a, Deep 2016, Huang 2017, Kanchanadumkerng 2017, You 2016, Su 2017]
- recombinant protein expressed in Pichia pastoris and native protein; Sclerotinia sclerotiorum [Chahed 2018]
- recombinant wild-type and mutant enzymes from Escherichia coli strain BL21 Codon Plus (DE3) RP; Streptomyces sp. G12 [Cecchini 2018]
- recominant His-tagged wild-type and mutant enzyme from Escherichia coli strain TOP10 by nickel affinity chromatography and ultrafiltration; uncultured bacterium [Jensen 2018]
- the enzyme is the 51000 Da subunit from the multicomponent cellulase complexes; Acetivibrio thermocellus [Mori 1992]
- to homogeneity; Staphylotrichum coccosporum [Koga 2008]
- to homogeneity from the supernatant by ultrafiltration, DEAE-5PW anion exchange column and TSK-gel G3000SW gel filtration; Cryptococcus sp. S-2 [Thongekkaew 2008]
- two endo-beta-1,4-glucanase components: YEG1 and YEG2; Reticulitermes speratus [Watanabe 1997]

Renaturation:
- recombinant protein; Thermochaetoides thermophila [Zhou 2017]

Application:
- agriculture (in the treatment of agricultural waste at high temperature and low pH. Utilization in the biofuel industry after thermal pre-treatment in an acidic environment (e.g., steam explosion) of corncob, sugarcane bagasse and several types of agricultural waste to hydrolyze them down to fermentable sugars); Saccharolobus solfataricus [Maurelli 2008]
- analysis (construction of a pipeline based on Leishmania tarentolae cell-free system to characterize 30 putative thermostable endo-1,4-beta-glucanases and xylanases identified in public genomic databases. The system uses high-throughput assays for glucanase and xylanase activities that rely on solubilisation of labelled particulate substrates performed in multiwell plates); Bacillus subtilis, Castellaniella defragrans, Halosimplex carlsbadense [Gagoski 2017]
- analysis (endo-beta-1,4-D-glucanase can be used as a marker to study root development in Arabidopsis); Arabidopsis thaliana [del Campillo 2004]
- analysis (labeled Trichoderma reesei cellulase is useful as a marker for Acanthamoeba cyst wall cellulose in infected tissues); Trichoderma reesei [Derda 2009]
- analysis (method for zymographic detection of specific cellulases in a complex (endocellulase, exocellulase, and cellobiase) from crude fermentation extracts, after a single electrophoretic separation. Cellulases are printed onto a membrane and, subsequently, substrate gel. Cellobiase isoforms are detected on the membrane using esculine as substrate, endocellulase isoforms on substrate gel with copolymerized carboxymethyl cellulose, while exocellulase isoforms are detected in electrophoresis gel with 4-methylumbelliferyl-beta-D-cellobioside); Trichoderma sp. [Dojnov 2015]
- analysis (polymerization-based assay for determining the potency of cellulolytic enzyme formulations on pretreated biomass substrates by monitoring the autofluorescence of cellulose. The one-pot method is label-free, rapid, highly sensitive, and requires only a single pipetting step. Using model enzyme formulations derived from Trichoderma reesei, Trichoderma longibrachiatum, Talaromyces emersonii and recombinant bacterial minicellulosomes from Clostridium thermocellum, enzyme performance based on differences in thermostability, cellulose-binding domain targeting, and endo/exoglucanase synergy can be differentiated); Trichoderma reesei [Malinowska 2015]
- analysis (rapid, selective, quantitative assay based on substrate 44-nitrophenyl 4,6-O-(3-oxobutylidene)-beta-D-cellopentaoside and reaction of product 4,6-O-(3-oxobutylidene)-beta-D-cellotriose with beta-glucosidase); Trichoderma longibrachiatum, Bacillus amyloliquefaciens, Aspergillus niger [Mangan 2016]
- analysis (screening for thermostable cellulase using 2% carboxymethyl cellulose and congo red as an indicator at temperatures 0°C, 37°C, 45°C and 50°C,respectively. Eight isolates were selected for further screening and show the abilities to secrete cellulases by forming distinct halo zones on selective agar plate. The maximum halo zones ranging from 32 mm to 35 mm are obtained after 72 hours incubation at 50°C); Aspergillus fumigatus [Jamroo 2015]
- analysis (specific and sensitive assay of endo-1,4-beta-glucanase (cellulase). The substrate mixture comprises benzylidene end-blocked 2-chloro-4-nitrophenyl-beta-cellotrioside in the presence of thermostable beta-glucosidase. Hydrolysis by exo-acting enzymes such as beta-glucosidase and exo-beta-glucanase is prevented by the presence of the benzylidene group on the non-reducing end D-glucosyl residue. On hydrolysis by cellulase, the 2-chloro-4-nitrophenyl-beta-glycoside is immediately hydrolysed to 2-chloro-4-nitrophenol and free D-glucose by the beta-glucosidase in the substrate mixture. The reaction is terminated and colour developed by the addition of a weak alkaline solution. The assay procedure is simple to use, specific, accurate, robust and readily adapted to automation); Thermotoga maritima, Trichoderma longibrachiatum, Bacillus amyloliquefaciens [McCleary 2014]
- biofuel production (bioethanol fermentation using agricultural wastes); Haloarcula sp. [Li 2013b]
- biofuel production (enzymatic cell wall degradation of microalgae for biofuel production: of the Chlorella strains tested, only Chlorella emersonii CCAP211/11N shows sensitivity to cellulase. As these effects of cellulase are minor, cellulose does not appear to play a major role in cell wall integrity or permeability in most of the algal species and strains tested); Trichoderma viride [Gerken 2013]
- biofuel production (enzyme degrades carbohydrates of dried seaweed Ulva lactula. About 21 mg glucose/g of dry seaweed are obtained which can be further converted to bio-fuel); Bacillus sp. (in: Bacteria) [Harshvardhan 2013]
- biofuel production (its thermostability, resistance to heavy metal ions and specific activity make this enzyme an interesting candidate for industrial applications); Thermotoga petrophila [Ul Haq 2015]
- biofuel production (potential of using the ionic liquids-tolerant extremophilic cellulases for hydrolysis of ionic liquids-pretreated lignocellulosic biomass, for biofuel production); Thermotoga maritima, Pyrococcus horikoshii [Datta 2010]
- biofuel production (recycling of enzymes during cellulosic bioethanol production in a pilotscale stripper. When increasing the temperature (up to 65°C) or ethanol content (up to 7.5% w/v), the denaturation rate of the enzymes increases. Enzyme denaturation occurs slower when the experiments are performed in fiber beer compared to buffer only. At extreme conditions with high temperature (65°C) and ethanol content (7.5% w/v), polythylenglycol added to fiber beer has no enzyme stabilizing effect); Trichoderma reesei [Skovgaard 2014]
- biofuel production (the enzyme can be useful for production of bioethanol and biofuel); Fervidobacterium nodosum [Mohammad 2019]
- biofuel production (the enzyme is a candidate for the utilization of agro-industrial waste for fuel production); Saccharolobus solfataricus [Maurelli 2008]
- biofuel production (the enzyme is a tool for biomass conversion. The recombinant enzyme acts in high concentrations of ionic liquids and can therefore degrade alpha-cellulose or even complex cell wall preparations under those pretreatment conditions. The enzymatic conversion of lignocellulosic plant biomass into fermentable sugars is a crucial step in the production of biofuels); Saccharolobus solfataricus [Klose 2012]
- biofuel production (the fusion enzyme (EG-M-Xyn) of endoglucanase (cellulase) from Teleogryllus emma and xylanase from Thermomyces lanuginosus has great potential in generating fermentable sugars from renewable agro-residues for biofuel and fine chemical industry. Application of the fusion enzyme (EG-M-Xyn)in combination with Ctec2 (commercial enzyme) in the saccharification leads to a 10-20% net increase in fermentable sugars liberated from pretreated rice straw in comparison to the Ctec2 alone); Teleogryllus emma [Chen 2018b]
- biotechnology (Production of immobilized enzyme on Sepabeads EC-BU (hydrophobic interactions are the driving force for the adsorption of the enzyme to the carrier)); Pseudomonas putida [Hilterhaus 2008]
- biotechnology (considering its thermostable, alkali-stable, halostable and organic solvent-tolerant properties, the enzyme might be potentially useful for future applications in biotechnological processes); Haloarcula sp. [Li 2013a]

References:
[Voragen 1988] Voragen, A.G.J.; Beldman, G.; Rombouts, F.M. Cellulases of a mutant strain of Trichoderma viride QM 9414 (1988), Methods Enzymol., 160, 243-251.
[Beldman 1985] Beldman, G.; Searle-Van Leeuwen, M.F.; Rombouts, F.M.; Voragen, F.G.J. The cellulase of Trichoderma viride. Purification, characterization and comparison of all detectable endoglucanases, exoglucanases and beta-glucosidases (1985), Eur. J. Biochem., 146, 301-308.
[Mori 1992] Mori, Y. Purification and characterization of an endoglucanase from the cellulosomes (multicomponent cellulase complexes) of Clostridium thermocellum (1992), Biosci. Biotechnol. Biochem., 56, 1198-1203.
[Yazdi 1990] Yazdi, M.T.; Radford, A.; Keen, J.N.; Woodward, J.R. Cellulase production by Neurospora crassa: purification and characterization of cellulolytic enzymes (1990), Enzyme Microb. Technol., 12, 120-123.
[Schuelein 1988] Schuelein, M. Cellulases of Trichoderma reesei (1988), Methods Enzymol., 160, 234-242.
[Eriksson 1988] Eriksson, K.E.; Pettersson, B. endo-1,4-beta-Glucanases of Sporotrichum pulverulentum (1988), Methods Enzymol., 160, 368-376.
[Wilson 1988] Wilson, D.B. Cellulases of Thermomonospora fusca (1988), Methods Enzymol., 160, 314-323.
[Ng 1988] Ng, T.K.; Zeikus, J.G. Endoglucanase from Clostridium thermocellum (1988), Methods Enzymol., 160, 351-355.
[Iyo 1996] Iyo, A.H.; Forsberg, C.W. Endoglucanase from Fibrobacter succinogenes S85 belongs to a class of enzymes characterized by a basic C-terminal domain (1996), Can. J. Microbiol., 42, 934-943.
[Bodenmann 1984] Bodenmann, J.; Heiniger, U.; Hohl, H.R. Extracellular enzymes of Phytophthora infestans: endo-cellulase, beta-glucosidases, and 1,3-beta-glucanases (1984), Can. J. Microbiol., 31, 75-82.
[Maglione 1992] Maglione, G.; Matsushita, O.; Russell, J.B.; Wilson, D.B. Properties of a genetically reconstructed Prevotella ruminicola endoglucanase (1992), Appl. Environ. Microbiol., 58, 3593-3597.
[Riedel 1998] Riedel, K.; Bronnenmeier, K. Intramolecular synergism in an engineered exo-endo-1,4-beta-glucanase fusion protein (1998), Mol. Microbiol., 28, 767-775.
[Watanabe 1992] Watanabe, Y.; Moriyama, R.; Matsuda, T.; Shimizu, S.; Ohmiya, K. Purification and properties of the endo-1,4-beta-glucanase III from Ruminococcus albus (1992), J. Ferment. Bioeng., 73, 54-57.
[Watanabe 1997] Watanabe, H.; Nakamura, M.; Tokuda, G.; Yamaoka, I.; Scrivener, A.M.; Noda, H. Site of secretion and properties of endogenous endo-beta-1,4-glucanase components from Reticulitermes speratus (Kolbe), a Japanese subterranean termite (1997), Insect Biochem. Mol. Biol., 27, 305-313.
[Murashima 2002] Murashima, K.; Nishimura, T.; Nakamura, Y.; Koga, J.; Moriya, T.; Sumida, N.; Yaguchi, T.; Kono, T. Purification and characterization of new endo-1,4-beta-D-glucanases from Rhizopus oryzae (2002), Enzyme Microb. Technol., 30, 319-326.
[Rahman 2002] Rahman, M.; Bhuiyan, S.H.; Nirasawa, S.; Kitaoka, M.; Hayashi, K. Characterization of an endo-beta-1,4-glucanase of Thermotoga maritima expressed in Escherichia coli (2002), J. Appl. Glycosci., 49, 487-495.
[Gaudin 2000] Gaudin, C.; Belaich, A.; Champ, S.; Belaich, J.P. CelE, a multidomain cellulase from Clostridium cellulolyticum: a key enzyme in the cellulosome? (2000), J. Bacteriol., 182, 1910-1915.
[Molhoj 2001] Molhoj, M.; Ulvskov, P.; Dal Degan, F. Characterization of a functional soluble form of a Brassica napus membrane-anchored endo-1,4-beta-glucanase heterologously expressed in Pichia pastoris (2001), Plant Physiol., 127, 674-684.
[Wang 2003] Wang, J.; Ding, M.; Li, Y.H.; Chen, Q.X.; Xu, G.J.; Zhao, F.K. A monovalent anion affected multi-functional cellulase EGX from the mollusca,Ampullaria crossean (2003), Protein Expr. Purif., 31, 108-114.
[Najmudin 2005] Najmudin, S.; Guerreiro, C.I.; Ferreira, L.M.; Romao, M.J.; Fontes, C.M.; Prates, J.A. Overexpression, purification and crystallization of the two C-terminal domains of the bifunctional cellulase ctCel9D-Cel44A from Clostridium thermocellum (2005), Acta Crystallogr. Sect. F, 61, 1043-1045.
[Bukhtojarov 2004b] Bukhtojarov, F.E.; Ustinov, B.B.; Salanovich, T.N.; Antonov, A.I.; Gusakov, A.V.; Okunev, O.N.; Sinitsyn, A.P. Cellulase complex of the fungus Chrysosporium lucknowense: isolation and characterization of endoglucanases and cellobiohydrolases (2004), Biokhimiya, 69, 542-551.
[del Campillo 2004] del Campillo, E.; Abdel-Aziz, A.; Crawford, D.; Patterson, S.E. Root cap specific expression of an endo-beta-1,4-D-glucanase (cellulase): a new marker to study root development in Arabidopsis (2004), Plant Mol. Biol., 56, 309-323.
[Arai 2006] Arai, T.; Kosugi, A.; Chan, H.; Koukiekolo, R.; Yukawa, H.; Inui, M.; Doi, R.H. Properties of cellulosomal family 9 cellulases from Clostridium cellulovorans (2006), Appl. Microbiol. Biotechnol., 71, 654-660.
[Feng 2007] Feng, Y.; Duan, C.J.; Pang, H.; Mo, X.C.; Wu, C.F.; Yu, Y.; Hu, Y.L.; Wei, J.; Tang, J.L.; Feng, J.X. Cloning and identification of novel cellulase genes from uncultured microorganisms in rabbit cecum and characterization of the expressed cellulases (2007), Appl. Microbiol. Biotechnol., 75, 319-328.
[Wulff 2006] Wulff, N.A.; Carrer, H.; Pascholati, S.F. Expression and purification of cellulase Xf818 from Xylella fastidiosa in Escherichia coli (2006), Curr. Microbiol., 53, 198-203.
[Zheng 2009] Zheng, B.; Yang, W.; Wang, Y.; Feng, Y.; Lou, Z. Crystallization and preliminary crystallographic analysis of thermophilic cellulase from Fervidobacterium nodosum Rt17-B1 (2009), Acta Crystallogr. Sect. F, 65, 219-222.
[Ljungdahl 2008] Ljungdahl, L.G. The cellulase/hemicellulase system of the anaerobic fungus Orpinomyces PC-2 and aspects of its applied use (2008), Ann. N. Y. Acad. Sci., 1125, 308-321.
[Koga 2008] Koga, J.; Baba, Y.; Shimonaka, A.; Nishimura, T.; Hanamura, S.; Kono, T. Purification and characterization of a new family 45 endoglucanase, STCE1, from Staphylotrichum coccosporum and its overproduction in Humicola insolens (2008), Appl. Environ. Microbiol., 74, 4210-4217.
[Hilterhaus 2008] Hilterhaus, L.; Minow, B.; Mueller, J.; Berheide, M.; Quitmann, H.; Katzer, M.; Thum, O.; Antranikian, G.; Zeng, A.P.; Liese, A. Practical application of different enzymes immobilized on sepabeads (2008), Bioprocess Biosyst. Eng., 31, 163-171.
[Li 2008a] Li, Y.; Wilson, D.B. Chitin binding by Thermobifida fusca cellulase catalytic domains (2008), Biotechnol. Bioeng., 100, 644-652.
[Matsui 2008] Matsui, H.; Ban-Tokuda, T. Studies on carboxymethyl cellulase and xylanase activities of anaerobic fungal isolate CR4 from the bovine rumen (2008), Curr. Microbiol., 57, 615-619.
[Maurelli 2008] Maurelli, L.; Giovane, A.; Esposito, A.; Moracci, M.; Fiume, I.; Rossi, M.; Morana, A. Evidence that the xylanase activity from Sulfolobus solfataricus Oalpha is encoded by the endoglucanase precursor gene (sso1354) and characterization of the associated cellulase activity (2008), Extremophiles, 12, 689-700.
[Zhang 2009] Zhang, D.; Lax, A.R.; Raina, A.K.; Bland, J.M. Differential cellulolytic activity of native-form and C-terminal tagged-form cellulase derived from coptotermes formosanus and expressed in E. coli (2009), Insect Biochem. Mol. Biol., 39, 516-522.
[Allardyce 2008] Allardyce, B.J.; Linton, S.M. Purification and characterisation of endo-beta-1,4-glucanase and laminarinase enzymes from the gecarcinid land crab Gecarcoidea natalis and the aquatic crayfish Cherax destructor (2008), J. Exp. Biol., 211, 2275-2287.
[Robledo 2008] Robledo, M.; Jimenez-Zurdo, J.I.; Velazquez, E.; Trujillo, M.E.; Zurdo-Pineiro, J.L.; Ramirez-Bahena, M.H.; Ramos, B.; Diaz-Minguez, J.M.; Dazzo, F.; Martinez-Molina, E.; Mateos, P.F. Rhizobium cellulase CelC2 is essential for primary symbiotic infection of legume host roots (2008), Proc. Natl. Acad. Sci. USA, 105, 7064-7069.
[Thongekkaew 2008] Thongekkaew, J.; Ikeda, H.; Masaki, K.; Iefuji, H. An acidic and thermostable carboxymethyl cellulase from the yeast Cryptococcus sp. S-2: purification, characterization and improvement of its recombinant enzyme production by high cell-density fermentation of Pichia pastoris (2008), Protein Expr. Purif., 60, 140-146.
[Shanmughapriya 2009] Shanmughapriya, S.; Kiran, G.S.; Selvin, J.; Thomas, T.A.; Rani, C. Optimization, purification, and characterization of extracellular mesophilic alkaline cellulase from sponge-associated Marinobacter sp. MSI032 (2009), Appl. Biochem. Biotechnol., 162, 625-640.
[Derda 2009] Derda, M.; Winiecka-Krusnell, J.; Linder, M.B.; Linder, E. Labeled Trichoderma reesei cellulase as a marker for Acanthamoeba cyst wall cellulose in infected tissues (2009), Appl. Environ. Microbiol., 75, 6827-6830.
[Luo 2010] Luo, H.; Yang, J.; Yang, P.; Li, J.; Huang, H.; Shi, P.; Bai, Y.; Wang, Y.; Fan, Y.; Yao, B. Gene cloning and expression of a new acidic family 7 endo-beta-1,3-1,4-glucanase from the acidophilic fungus Bispora sp. MEY-1 (2010), Appl. Microbiol. Biotechnol., 85, 1015-1023.
[Ahmed 2009] Ahmed, S.; Deka, D.; Jawed, M.; Goyal, D.; Fontes, C.; Goyal, A. Biochemical characterization of a recombinant derivative (CtLic26A-Cel5) of a cellulosomal cellulase from Clostridium thermocellum (2009), Curr. Trends Biotechnol. Pharm., 3, 56-63.
[Wang 2009b] Wang, C.; Hsieh, Y.; Ng, C.; Chan, H.; Lin, H.; Tzeng, W.; Shyu, Y. Purification and characterization of a novel halostable cellulase from Salinivibrio sp. strain NTU-05 (2009), Enzyme Microb. Technol., 44, 373-379.
[Liu 2010] Liu, Y.; Yoshida, M.; Kurakata, Y.; Miyazaki, T.; Igarashi, K.; Samejima, M.; Fukuda, K.; Nishikawa, A.; Tonozuka, T. Crystal structure of a glycoside hydrolase family 6 enzyme, CcCel6C, a cellulase constitutively produced by Coprinopsis cinerea (2010), FEBS J., 277, 1532-1542.
[Begum 2009] Begum, F.; Absar, N.; Alam, M. Purification and characterization of extracellular cellulase from A. oryzae ITCC-4857.01 (2009), J. Appl. Sci. Res., 5, 1646-1651.
[Bao 2011] Bao, L.; Huang, Q.; Chang, L.; Zhou, J.; Lu, H. Screening and characterization of a cellulase with endocellulase and exocellulase activity from yak rumen metagenome (2011), J. Mol. Catal. B, 73, 104-110.
[Colussi 2010] Colussi, F.; Textor, L.C.; Serpa, V.; Maeda, R.N.; Pereira, N.; Polikarpov, I. Purification, crystallization and preliminary crystallographic analysis of the catalytic domain of the extracellular cellulase CBHI from Trichoderma harzianum (2010), Acta Crystallogr. Sect. F, 66, 1041-1044.
[El-Sersy 2010] El-Sersy, N.; Abd-Elnaby, H.; Abou-Elela, G.; Ibrahim, H.; El-Toukhy, N. Optimization, economization and characterization of cellulase produced by marine Streptomyces ruber (2010), Afr. J. Biotechnol., 9, 6355-6364.
[Klose 2012] Klose, H.; Röder, J.; Girfoglio, M.; Fischer, R.; Commandeur, U. Hyperthermophilic endoglucanase for in planta lignocellulose conversion (2012), Biotechnol. Biofuels, 5, 63.
[Li 2013a] Li, X.; Yu, H.Y. Characterization of a halostable endoglucanase with organic solvent-tolerant property from Haloarcula sp. G10 (2013), Int. J. Biol. Macromol., 62, 101-106.
[Li 2013b] Li, X.; Yu, H.Y. Halostable cellulase with organic solvent tolerance from Haloarcula sp. LLSG7 and its application in bioethanol fermentation using agricultural wastes (2013), J. Ind. Microbiol. Biotechnol., 40, 1357-1365.
[McCleary 2014] McCleary, B.V.; Mangan, D.; Daly, R.; Fort, S.; Ivory, R.; McCormack, N. Novel substrates for the measurement of endo-1,4-beta-glucanase (endo-cellulase) (2014), Carbohydr. Res., 385, 9-17.
[Harshvardhan 2013] Harshvardhan, K.; Mishra, A.; Jha, B. Purification and characterization of cellulase from a marine Bacillus sp. H1666: A potential agent for single step saccharification of seaweed biomass (2013), J. Mol. Catal. B, 93, 51-56.
[Malinowska 2015] Malinowska, K.H.; Rind, T.; Verdorfer, T.; Gaub, H.E.; Nash, M.A. Quantifying synergy, thermostability, and targeting of cellulolytic enzymes and cellulosomes with polymerization-based amplification (2015), Anal. Chem., 87, 7133-7140.
[Kim 2016a] Kim, S.C.; Kang, S.H.; Choi, E.Y.; Hong, Y.H.; Bok, J.D.; Kim, J.Y.; Lee, S.S.; Choi, Y.J.; Choi, I.S.; Cho, K.K. Cloning and characterization of an endoglucanase gene from Actinomyces sp. Korean Native Goat 40 (2016), Asian-Australas. J. Anim. Sci., 29, 126-133.
[Dojnov 2015] Dojnov, B.; Gruji?, M.; Vuj?i?, Z. Reliable simultaneous zymographic method of characterization of cellulolytic enzymes from fungal cellulase complex (2015), Electrophoresis, 36, 1724-1727.
[Skovgaard 2014] Skovgaard, P.A.; Christensen, B.H.; Felby, C.; Jorgensen, H. Recovery of cellulase activity after ethanol stripping in a novel pilot-scale unit (2014), J. Ind. Microbiol. Biotechnol., 41, 637-646.
[Jamroo 2015] Jamroo, N.; Umor, N.; Kamsan, K. Isolation and screening of thermo-stable cellulase enzyme fungal producer at different temperature (2015), Malaysian J. Anal. Sci., 19, 860-865.
[Ganju 1989] Ganju, R.K.; Murthy, S.K.; Vithayathil, P.J. Purification and characterization of two cellobiohydrolases from Chaetomium thermophile var. coprophile (1989), Biochim. Biophys. Acta, 993, 266-274 .
[Mangan 2016] Mangan, D.; Cornaggia, C.; McKie, V.; Kargelis, T.; McCleary, B.V. A novel automatable enzyme-coupled colorimetric assay for endo-1,4-beta-glucanase (cellulase) (2016), Anal. Bioanal. Chem., 408, 4159-4168 .
[Deep 2016] Deep, K.; Poddar, A.; Das, S. Cloning, overexpression, and characterization of halostable, solvent-tolerant novel beta-endoglucanase from a marine bacterium Photobacterium panuliri LBS5T (DSM 27646T) (2016), Appl. Biochem. Biotechnol., 178, 695-709 .
[Huang 2017] Huang, X.M.; Li, Q.Q.; Chen, X.L.; Fan, J.X.; Xu, X.H.; Sun, X.D.; Li, D.Y.; Zhao, H.X. Expression and characteristics of an endoglucanase from Trichoderma atroviride (TaEGII) in Saccharomyces cerevisiae (2017), Appl. Biochem. Biotechnol., 182, 1158-1170 .
[Datta 2010] Datta, S.; Holmes, B.; Park, J.; Chen, Z.; Dibble, D.; Hadi, M.; Blanch, H.; Simmons, B.; Sapra, R. Ionic liquid tolerant hyperthermophilic cellulases for biomass pretreatment and hydrolysis (2010), Green Chem., 12, 338-345 .
[Chahed 2018] Chahed, H.; Boumaiza, M.; Ezzine, A.; Marzouki, M.N. Heterologous expression and biochemical characterization of a novel thermostable Sclerotinia sclerotiorum GH45 endoglucanase in Pichia pastoris (2018), Int. J. Biol. Macromol., 106, 629-635 .
[Kanchanadumkerng 2017] Kanchanadumkerng, P.; Sakka, M.; Sakka, K.; Wiwat, C. Characterization of endoglucanase from Paenibacillus sp. M33, a novel isolate from a freshwater swamp forest (2017), J. Basic Microbiol., 57, 121-131 .
[Zhou 2017] Zhou, Q.; Ji, P.; Zhang, J.; Li, X.; Han, C. Characterization of a novel thermostable GH45 endoglucanase from Chaetomium thermophilum and its biodegradation of pectin (2017), J. Biosci. Bioeng., 124, 271-276 .
[Gagoski 2017] Gagoski, D.; Shi, Z.; Nielsen, L.K.; Vickers, C.E.; Mahler, S.; Speight, R.; Johnston, W.A.; Alexandrov, K. Cell-free pipeline for discovery of thermotolerant xylanases and endo-1,4-beta-glucanases (2017), J. Biotechnol., 259, 191-198 .
[You 2016] You, S.; He, Y.; Zhu, B.; Wang, B.; Li, D.; Peng, R.; Yao, Q. Expression, purification, biochemical characterization and structural modeling of an endo-beta-1,4-glucanase from Stachybotrys chartarum in Pichia pastoris (2016), J. Pure Appl. Microbiol., 10, 1-10 .
[Su 2017] Su, X.; Geng, X.; Fu, M.; Wu, Y.; Yin, L.; Zhao, F.; Chen, W. High-level expression and purification of a molluskan endoglucanase from Ampullaria crossean in Pichia pastoris (2017), Protein Expr. Purif., 139, 8-13 .
[Gerken 2013] Gerken, H.; Donohoe, B.; Knoshaug, E. Enzymatic cell wall degradation of Chlorella vulgaris and other microalgae for biofuels production (2013), Planta, 237, 239-253 .
[Ul Haq 2015] Ul Haq, I.; Muneer, B.; Hussain, Z.; Khan, M.; Afzal, S.; Majeed, S.; Akram, F.; Akmal, S. Thermodynamic and saccharification analysis of cloned GH12 endo-1,4-beta-glucanase from Thermotoga petrophila in a mesophilic host (2015), Protein Pept. Lett., 22, 785-794 .
[Urresti 2018] Urresti, S.; Cartmell, A.; Liu, F.; Walton, P.H.; Davies, G.J. Structural studies of the unusual metal-ion site of the GH124 endoglucanase from Ruminiclostridium thermocellum (2018), Acta Crystallogr. Sect. F, 74, 496-505 .
[Cecchini 2018] Cecchini, D.A.; Pepe, O.; Pennacchio, A.; Fagnano, M.; Faraco, V. Directed evolution of the bacterial endo-beta-1,4-glucanase from Streptomyces sp. G12 towards improved catalysts for lignocellulose conversion (2018), AMB Express, 8, 74 .
[Cha 2018] Cha, J.H.; Yoon, J.J.; Cha, C.J. Functional characterization of a thermostable endoglucanase belonging to glycoside hydrolase family 45 from Fomitopsis palustris (2018), Appl. Microbiol. Biotechnol., 102, 6515-6523 .
[Suleiman 2019] Suleiman, M.; Schroeder, C.; Klippel, B.; Schaefers, C.; Krueger, A.; Antranikian, G. Extremely thermoactive archaeal endoglucanase from a shallow marine hydrothermal vent from Vulcano Island (2019), Appl. Microbiol. Biotechnol., 103, 1267-1274 .
[de Araujo 2019] de Araujo, E.A.; de Oliveira Neto, M.; Polikarpov, I. Biochemical characterization and low-resolution SAXS structure of two-domain endoglucanase BlCel9 from Bacillus licheniformis (2019), Appl. Microbiol. Biotechnol., 103, 1275-1287 .
[Saxena 2018] Saxena, H.; Hsu, B.; de Asis, M.; Zierke, M.; Sim, L.; Withers, S.G.; Wakarchuk, W. Characterization of a thermostable endoglucanase from Cellulomonas fimi ATCC484 (2018), Biochem. Cell Biol., 96, 68-76 .
[Prajapati 2018] Prajapati, B.P.; Kumar Suryawanshi, R.; Agrawal, S.; Ghosh, M.; Kango, N. Characterization of cellulase from Aspergillus tubingensis NKBP-55 for generation of fermentable sugars from agricultural residues (2018), Biores. Technol., 250, 733-740 .
[Silva 2018] Silva, T.P.; de Albuquerque, F.S.; Dos Santos, C.W.V.; Franco, M.; Caetano, L.C.; Pereira, H.J.V. Production, purification, characterization and application of a new halotolerant and thermostable endoglucanase of Botrytis ricini URM 5627 (2018), Biores. Technol., 270, 263-269 .
[Khalili Ghadikolaei 2018] Khalili Ghadikolaei, K.; Gharechahi, J.; Haghbeen, K.; Akbari Noghabi, K.; Hosseini Salekdeh, G.; Shahbani Zahiri, H. A cold-adapted endoglucanase from camel rumen with high catalytic activity at moderate and low temperatures an anomaly of truly cold-adapted evolution in a mesophilic environment (2018), Extremophiles, 22, 315-326 .
[Li 2018a] Li, Z.; Pei, X.; Zhang, Z.; Wei, Y.; Song, Y.; Chen, L.; Liu, S.; Zhang, S.H. The unique GH5 cellulase member in the extreme halotolerant fungus Aspergillus glaucus CCHA is an endoglucanase with multiple tolerance to salt, alkali and heat prospects for straw degradation applications (2018), Extremophiles, 22, 675-685 .
[Basit 2018] Basit, A.; Liu, J.; Miao, T.; Zheng, F.; Rahim, K.; Lou, H.; Jiang, W. Characterization of two endo-beta-1, 4-xylanases from Myceliophthora thermophila and their saccharification efficiencies, synergistic with commercial cellulase (2018), Front. Microbiol., 9, 233 .
[Chen 2018b] Chen, C.C.; Gao, G.J.; Kao, A.L.; Tsai, Z.C. Bi-functional fusion enzyme (EG-M-Xyn)EG-M-Xyn displaying endoglucanase and xylanase activities and its utility in improving lignocellulose degradation (2018), Int. J. Biol. Macromol., 111, 722-729 .
[Hua 2018] Hua, C.; Li, W.; Han, W.; Wang, Q.; Bi, P.; Han, C.; Zhu, L. Characterization of a novel thermostable GH7 endoglucanase from Chaetomium thermophilum capable of xylan hydrolysis (2018), Int. J. Biol. Macromol., 117, 342-349 .
[Zhao 2018] Zhao, J.; Guo, C.; Zhang, L.; Tian, C. Biochemical and functional characterization of a novel thermoacidophilic, heat and halo-ionic liquids tolerant endo-beta-1,4-glucanase from saline-alkaline lake soil microbial metagenomic DNA (2018), Int. J. Biol. Macromol., 118, 1035-1044 .
[Dos Santos 2018] Dos Santos, Y.Q.; de Veras, B.O.; de Franca, A.F.J.; Gorlach-Lira, K.; Velasques, J.; Migliolo, L.; Dos Santos, E.A. A new salt-tolerant thermostable cellulase from a marine Bacillus sp. strain (2018), J. Microbiol. Biotechnol., 28, 1078-1085 .
[Boyce 2018] Boyce, A.; Walsh, G. Expression and characterisation of a thermophilic endo-1,4-beta-glucanase from Sulfolobus shibatae of potential industrial application (2018), Mol. Biol. Rep., 45, 2201-2211 .
[Li 2018b] Li, W.; Ji, P.; Zhou, Q.; Hua, C.; Han, C. Insights into the synergistic biodegradation of waste papers using a combination of thermostable endoglucanase and cellobiohydrolase from Chaetomium thermophilum (2018), Mol. Biotechnol., 60, 49-54 .
[Jensen 2018] Jensen, M.S.; Fredriksen, L.; MacKenzie, A.K.; Pope, P.B.; Leiros, I.; Chylenski, P.; Williamson, A.K.; Christopeit, T.; Ostby, H.; Vaaje-Kolstad, G.; Eijsink, V.G.H. Discovery and characterization of a thermostable two-domain GH6 endoglucanase from a compost metagenome (2018), PLoS ONE, 13, e0197862 .
[Mohammad 2019] Mohammad, S.F.; Feng, Y.; Yang, G. Optimization of cell culture and cell disruption processes to enhance the production of thermophilic cellulase FnCel5A in E.coli using response surface methodology (2019), PLoS ONE, 14, e0210595 .
[Pothula 2019] Pothula, R.; Shirley, D.; Perera, O.P.; Klingeman, W.E.; Oppert, C.; Abdelgaffar, H.M.Y.; Johnson, B.R.; Jurat-Fuentes, J.L. The digestive system in Zygentoma as an insect model for high cellulase activity (2019), PLoS ONE, 14, e0212505 .
[Ma 2020] Ma, L.; Aizhan, R.; Wang, X.; Yi, Y.; Shan, Y.; Liu, B.; Zhou, Y.; Lue, X. Cloning and characterization of low-temperature adapted GH5-CBM3 endo-cellulase from Bacillus subtilis 1AJ3 and their application in the saccharification of switchgrass and coffee grounds (2020), AMB Express, 10, 42.